RBM4: pathway-derived functional interactions
Reactome functional interaction network. Organism: Homo sapiens.

- RBM4 acts on and is inhibited (-) by [activation, inhibition] BHLHE40, CIPC, CREM, SIK1.
- RBM4 is acted on by [expression control] BCL3, CTCF, FOS.
- RBM4 is functionally linked, without direction, to [same reaction] CREB1, CREBBP, CRTC1, KMT2A, NPAS2.
- RBM4 is inhibited by (-) [inhibition] BMAL1, CLOCK.